Automatic matches of the figure's words to Homo sapiens gene names (unchecked): ADCY6, ADCY2, PDE6A, ADCY3, ADCY8, PDE8A, PDE4D, CDK7, ADCY5, PDE4B, ADCY1, RBMS1, NT5C2, ADCY7, PDE4C, PDE11A, PDE3A, PDE8B, PDE7A, ADCY10, MMP9, PDE3B, PDE4A, ADCY4, SGCB, ADCY9, PDE6C, PDE1A, MMP2, MFAP1, PDE6B, PDE7B, PDE1C, PDE10A, PDE9A, PDE1B, PDE2A

Caption: Schematic of a novel pathway for heme oxygenase/carbon monoxide-dependent cyclic GMP signaling based on the newly described sGC/cyclic GMP-modulating agents YC-1 and BAY 41-2272 as shown. Also shown are characterized (*) and potential (#) sites of action of these agents that serve to enhance sGC function and stimulate cyclic GMP signaling. Through such pharmacologic modulation, downstream cyclic GMP-specific events are controlled including cellular proliferation and apoptosis and matrix balance via MMP biology. Through inhibition of cell proliferation and gelatinolytic MMP biology and exaggeration of cellular apoptosis, abnormal vessel growth is minimized and vascular protection conferred during states of injury or disease.
Paper: Novel Therapies for Cyclic GMP Control of Vascular Smooth Muscle Growth. David A. Tulis. Am J Ther. ;15(6):551-564. PMC2677189, F8
Pathway figure: A novel pathway for heme oxygenase/carbon monoxide-dependent cyclic GMP signaling based on the newly described sGC/cyclic GMP-modulating agents YC-1 and BAY 41-2272 as shown
